MNXR160620: Poly 3 hydroxyalkanoate polymerase R 3 Hydroxynonanoyl CoA

Reaction: C90 Medium chain length aliphatic Polyhydroxyalkanoate + CoA = Pre existent Polyhydroxyalkanoate granule + 3 Hydroxynonanoyl CoA
Not balanced or not checked.
Compounds:
- C90 Medium chain length aliphatic Polyhydroxyalkanoate (MNXM1092056; biggM:C90aPHA)
- CoA (MNXM727276; chebi:57287), C21H32N7O16P3S, charge -4, SMILES CC(C)(COP(=O)([O-])OP(=O)([O-])OC[C@H]1O[C@@H](N2C=NC3=C2N=CN=C3N)[C@H](O)[C@@H]1OP(=O)([O-])[O-])[C@@H](O)C(=O)NCCC(=O)NCCS
- Pre existent Polyhydroxyalkanoate granule (MNXM1092425; biggM:PHAg)
- 3 Hydroxynonanoyl CoA (MNXM1092449; biggM:R_3hnonacoa)

The same reaction in each source database:
- BiGG PHAPC90 (Poly 3 hydroxyalkanoate polymerase R 3 Hydroxynonanoyl CoA): Coenzyme A + C90 Medium chain length aliphatic Polyhydroxyalkanoate = Pre existent Polyhydroxyalkanoate granule + 3 Hydroxynonanoyl CoA
